Glycerophospholipid metabolism in Cenarchaeum symbiosum (strain A)

Class: Membrane lipid metabolism

Member: Geranylgeranylglyceryl phosphate synthase, gene CENSYa_1828, UniProt A0RYM1, EC 2.5.1.41
  sn-glycerol 1-phosphate + (2E,6E,10E)-geranylgeranyl diphosphate = sn-3-O-(geranylgeranyl)glycerol 1-phosphate + diphosphate [RHEA:23404]
  Cofactors: Mg(2+)
  Location: Cytoplasm
  Evidence for the pathway: by sequence model
Member: Glycerol-1-phosphate dehydrogenase [NAD(P)+], gene egsA (CENSYa_1547), UniProt A0RXV2, EC 1.1.1.261
  sn-glycerol 1-phosphate + NAD(+) = dihydroxyacetone phosphate + NADH + H(+) [RHEA:21412]
  sn-glycerol 1-phosphate + NADP(+) = dihydroxyacetone phosphate + NADPH + H(+) [RHEA:21416]
  Cofactors: Zn(2+)
  Location: Cytoplasm
  Function: Catalyzes the NAD(P)H-dependent reduction of dihydroxyacetonephosphate (DHAP or glycerone phosphate) to glycerol 1-phosphate (G1P). The G1P thus generated is used as the glycerophosphate backbone of phospholipids in the cellular membranes of Archaea.
  Evidence for the pathway: by sequence model
